SLC25A18 (Homo sapiens): relations recorded in Comparative Toxicogenomics Database
Pathway Commons computed the links between genes from records about chemicals. Many just mean that two genes share a chemical or a treatment in the cited papers.

SLC25A18 has its expression controlled by INS [PMID 28628672]; TGFB1 [PMID 30165855].
SLC25A18 is affected by 17beta-estradiol [PMID 30165855]; 2,3,7,8-tetrachlorodibenzodioxine [PMID 21998131, 32109520]; 3-isobutyl-1-methyl-7H-xanthine [PMID 28628672]; 4,4'-sulfonyldiphenol [PMID 28628672]; acrylamide [PMID 32763439]; aflatoxin B1 [PMID 27153756]; amiodarone [PMID 19774075]; aristolochic acid A [PMID 33212167]; benzo[a]pyrene [PMID 27901495]; bisphenol A [PMID 28628672, 31601247]; cisplatin [PMID 27392435]; cyclosporin A [PMID 20106945, 27989131]; dexamethasone [PMID 28628672]; indometacin [PMID 28628672]; nickel atom [PMID 24768652, 25583101]; paracetamol [PMID 26690555, 29067470]; perfluorononanoic acid [PMID 32588087]; valproic acid [PMID 29154799].